glutamate---cysteine ligase catalytic subunit
KEGG ortholog K11204
Symbol: GCLC
EC: 6.3.2.2

## Reactions catalysed
ATP + L-Glutamate + L-Cysteine <=> ADP + Orthophosphate + gamma-L-Glutamyl-L-cysteine (R00894)
ATP + L-Glutamate + (S)-2-Aminobutanoate <=> ADP + Orthophosphate + gamma-L-Glutamyl-L-2-aminobutyrate (R10993)

## Pathways
Cysteine and methionine metabolism (map00270)
Glutathione metabolism (map00480)
Metabolic pathways (map01100)
Biosynthesis of cofactors (map01240)
Longevity regulating pathway - worm (map04212)
Ferroptosis (map04216)

## Modules
Glutathione biosynthesis, glutamate => glutathione (M00118)

## Diseases
Anemia due to disorders of glutathione metabolism (H00668)
Myocardial infarction (H01730)
Congenital nonspherocytic hemolytic anemia (H02999)

## Functional classification
Enzymes > 6. Ligases > 6.3  Forming carbon-nitrogen bonds > 6.3.2  Acid-D-amino-acid ligases (peptide synthases) > 6.3.2.2  glutamate---cysteine ligase

## Genes in model organisms
Homo sapiens (human): GCLC
Mus musculus (house mouse): Gclc
Drosophila melanogaster (fruit fly): Gclc
Caenorhabditis elegans (nematode): gcs-1
Saccharomyces cerevisiae (budding yeast): GSH1
Rattus norvegicus (rat): Gclc
Danio rerio (zebrafish): gclc
Schizosaccharomyces pombe (fission yeast): gcs1

## Cross-references
GO: 0004357

## References
Radyuk SN et al. The catalytic subunit of Drosophila glutamate-cysteine ligase is a nucleocytoplasmic shuttling protein. J Biol Chem 284:2266-74 (2009) doi:10.1074/jbc.M805913200
Gipp JJ et al. Cloning and nucleotide sequence of a full-length cDNA for human liver gamma-glutamylcysteine synthetase. Biochem Biophys Res Commun 185:29-35 (1992) PMID:1350904
